Compound: Aphidicol-15-ene
KEGG compound C11892

[Properties]
* Formula: C20H32
* Exact mass: 272.2504
* Mol weight: 272.4681

[Reactions]
* 9alpha-Copalyl diphosphate <=> Aphidicol-15-ene (R06315)

[Classification]
* Lipids > PR  Prenol lipids > PR01 Isoprenoids > PR0104 C20 isoprenoids (diterpenes) > PR010416 Aphidicolane diterpenoids
* Phytochemical compounds > Terpenoids > Diterpenoids (C20) > Aphidicolane

[Cross-references]
* CAS: 52645-90-6
* PubChem: 14054
* ChEBI: 29517
* NIKKAJI: J1.496.973J
